kif20a (ZFIN:ZDB-GENE-050522-252)
GO-CAM causal activity model. Organism: Danio rerio.

Annotated activities:
- kif20a acts causally upstream of or within heart development [PMID 29357359]